A compound

Properties:
  Formula: C20H26O6
  Exact mass: 362.1729
  Mol weight: 362.42

Classification:
  Phytochemical compounds > Terpenoids > Diterpenoids (C20) > Others

The compound described above: Enmein
KEGG compound C09090

Cross-references:
  CAS: 3776-39-4
  PubChem: 11282
  ChEBI: 70378
  KNApSAcK: C00003424
  NIKKAJI: J37.139D
